EC 3.1.1.11: pectinesterase (BRENDA) (part 8 of 14)
Reaction: Pectin + n H2O = n methanol + pectate

Source tissue (continued):
- seed coat; Phaseolus vulgaris, Arabidopsis thaliana [Laats 1997, Levesque-Tremblay 2015]
- seedling; Glycine max, Arabidopsis thaliana [Wu 2010, Guenin 2011, Senechal 2017]
- shoot (germinating shoot, 1 month old shoot, and young culm); Oryza sativa [Jeong 2015]
- silique (low expression of PME31); Arabidopsis thaliana [Yan 2018]
- spikelet; Oryza sativa [Jeong 2015]
- stem; Arabidopsis thaliana, Oryza sativa, Populus trichocarpa, Daucus carota, Solanum lycopersicum [Pelloux 2007, Guenin 2011, Jeong 2018]
- stem (highest expression in the basal part of the inflorescence stem); Arabidopsis thaliana [Hongo 2012]
- stem (low expression of PME31); Arabidopsis thaliana [Yan 2018]
- stem (tissues active in secondary growth and during dormancy, PME1 expression patterns, overview); Populus tremula x Populus tremuloides [Siedlecka 2008]
- tuber; Solanum tuberosum, Solanum phureja, Solanum lycopersicum [Ross 2011, Spelbrink 2014]
- vascular tissue; Linum usitatissimum [Mareck 2012]
- vegetative cell; Citrus sinensis [Cameron 2005]
- whole plant; Arabidopsis thaliana [De-la-Pena 2008]
- xylem; Daucus carota, Populus tremula x Populus tremuloides, Arabidopsis thaliana, Oryza sativa, Populus trichocarpa [Rico 2007, Siedlecka 2008, Pelloux 2007]

Post-translational modification:
- glycoprotein; Citrus sinensis, Actinidia deliciosa, Olea europaea, Penicillium oxalicum, Solanum lycopersicum, Aspergillus aculeatus, Aspergillus niger [Cameron 2005, Ciardiello 2008, Salamanca 2010, Tu 2014, Vandevenne 2011, Jiang 2013]
- glycoprotein (Asn-linked N-acetylglucosamine-stub form enzyme, isozyme Ani-PME2 has two glycosylation sites. Uncorrelated rotations are observed about the glycosidic bonds of a partially de-methyl-esterified decasaccharide model substrate. Removal of N-linked high mannose glycans from Ani-PME is performed by MBP-tagged EndoHf or His-tagged PNGaseF, deglycosylated enzyme structure analysis, overview); Aspergillus niger [Kent 2016]
- glycoprotein (N-linked glycoprotein, consists of 22 hexoses including 16 mannose, 4 N-acetylglucosamine and 2 glalactose residues); Ficus pumila var. awkeotsang [Ding 2002]
- glycoprotein (PME1 contains two potential N-linked glycosylation sites, specified by the sequence Asn-X-Ser/Thr in the N-terminal Pro region); Populus tremula x Populus tremuloides [Siedlecka 2008]
- glycoprotein (carbohydrate detection, overview); Kali turgidum [Barderas 2007]
- glycoprotein (enzyme PME contains one N-glycosylation site, deglycosylation of Sl-pectinases is performed using endoglycosidase H (Endo H), peptide-N-glycosidase F (PNGase F) and O-glycosidase at 37°C); Sphenophorus levis [Habrylo 2018]
- glycoprotein (native protein has about 10% carbohydrates, recombinant protein appears to be hyperglycosylated); Ficus pumila var. awkeotsang [Peng 2005]
- glycoprotein (possible glycosylation concluded from the relatively high mass of the kiwi enzyme compared with other plant PMEs); Actinidia chinensis [Ciardiello 2004]
- glycoprotein (the enzyme contains three putative O-glycosylation sites and one N-glycosylation site); Aspergillus niger [Zhang 2018]
- glycoprotein (the enzyme forms exhibits two principal glycoisoforms); Citrus sinensis [Savary 2013]
- no modification; Carica papaya [Versteeg 1979]
- no modification (no glycoprotein); Solanum lycopersicum, Citrus sinensis [Versteeg 1979, Markovic 1974]
- no modification (probably not a glycoprotein); Carica papaya [Lim 1993]
- proteolytic modification (cleavage between Ala29 and Thr30 removes the signal peptide from the pro-protein); Linum usitatissimum [Al-Qsous 2004]
- proteolytic modification (the enzyme contains a pro-region, role of the PRO region in PME targeting and function); Arabidopsis thaliana, Oryza sativa, Populus trichocarpa, Daucus carota [Pelloux 2007]
- proteolytic modification (the gene encoding PME has an N-terminal extension encoding the pro-sequence); Nicotiana benthamiana [Dorokhov 2006]
- proteolytic modification (the inactive enzyme precursor, Pro-PME, is activated to the mature soluble enzyme, which is excreted to the cell wall); Daucus carota, Lactuca sativa [Rico 2007]
- side-chain modification (N-linked glycoprotein); Citrus sinensis [Cameron 1996]
- side-chain modification (glycoprotein); Phytophthora infestans, Citrus nobilis [Foerster 1988, Rillo 1992]
- side-chain modification (lipoprotein); Dickeya chrysanthemi [Shevchik 1996]

Variants:
- analysis of allelic T-DNA insertional KO mutants of the enzyme, pme31-1 (SALK_074820) and pme31-2 (CS25163). The pme31 mutants are more sensitive to Na+ toxicity than the wild-type, the mutations in PME31 lead to salt hypersensitive phenotypes, overview. The cotyledon greening rate of pme31 mutants are significantly lower in the presence of NaCl and NaNO3, but not in the presence of KCl, KNO3, and osmotic stress, pme31 mutants are only sensitive to Na+ toxicity; Arabidopsis thaliana [Yan 2018]
- construction of Atpme3-1 loss-of-function mutants, phenotypes with earlier germination and reduction of root hair production compared to wild-type, overview. A PME isoform with a pI 9.6 is lacking in all organs of the Atpme3-1 mutant, and loss of AtPME3 activity in the mutant cotyledon triggers the expression of the other PME isoform migrating at gpI 9.2. Altered Genome regulation in the mutant, overview. Genes encoding proteins putatively involved in cell wall organization and remodeling are mainly downregulated in hypocotyls of the Atpme3-1 mutant. Atpme3-1 seedlings display no specific phenotype except an increased adventitious rooting; Arabidopsis thaliana [Senechal 2017]
- construction of a enzyme-deficient pmt- mutant strain by gene disruption. A complementing strain (pmt-/pHM1+ pmt) expressing the Pmt protein from the overexpression vector pHM1 restored the pectin deesterifying activity and thus formed a red zone like wild-type strain; Xanthomonas oryzae pv. oryzae [Tayi 2016]
- construction of a hms-1 mutant from gene PME6 by a transposon insertion. The hms-1 embryo defect phenotype is caused by a mutation in HMS, molecular complementation is performed, phenotype overview. Analysis of a second hms allele, allele gabi-kat-278G11, i.e. hms-2. The T-DNA in hms-2 is inserted at 229 from the +1 site in the 5' UTR. The hms-2 mutant has no mucilage phenotype, and HMS transcript in hms-2 is comparable with the wild-type. No other alleles are available in the coding region of HMS; Arabidopsis thaliana [Levesque-Tremblay 2015]
- expression of proPME enhances the GFP transgene-induced gene silencing accompanied by relocation of the DCL1 protein from nucleus to the cytoplasm and activation of siRNAs and miRNAs production, inhibition of proPME gene expression stimulates the TMV vector reproduction, overview; Nicotiana benthamiana [Dorokhov 2006]
- for a Ani-PME2 construct, Saccharomyces cerevisiae consensus sequence AAAAAAATG and alpha-mating factor, as well as a Kex cleavage site AAAAGA are added to the sequence; Aspergillus niger [Kent 2016]
- generation of a recessive genic male sterile mutant (ftms) in Chinese cabbage. This mutant is a doubled haploid line with stable inheritance, derived from Chinese cabbage FT generated through a combination of radiation mutagenesis and isolated microspore culture. The transcriptome profiles of the floral buds of ftms and its wild-type line FT are determined using RNA-seq. A total of 17 PMEI genes are differentially expressed, all of them are downregulated in ftms compared to their levels in wild-type FT; Brassica rapa subsp. pekinensis [Tan 2018]
- pmeu1 gene silencing of the major salt-dependent isoform of pectinesterase in tomato alters fruit softening, but does not results in any detectable phenotype within the leaf tissue, overview; Solanum lycopersicum [Phan 2007]
- the degree of methylesterification of galacturonic acids is affected in the pme3-1 mutant enzyme; Arabidopsis thaliana [Guenin 2011]
- up- and down-regulation of PME1 expression in transgenic aspen trees leads to correspondently altered PME activity in wood-forming tissues, transgenic trees have modified homogalacturonan methylesterification patterns, changes in pectin methylesterification in transgenic trees that are specifically localized in expanding wood cells, transgenic plant phenotypes, overview; Populus tremula x Populus tremuloides [Siedlecka 2008]
- 395A396A (an enzymatically inactive proPME mutant); Nicotiana benthamiana [Dorokhov 2006]
- D178A (site-directed mutagenesis, inactive mutant); Dickeya chrysanthemi [Fries 2007]
- D199A (site-directed mutagenesis, inactive mutant); Dickeya chrysanthemi [Fries 2007]
- food industry (fruit juice industry); Aspergillus niger [Jiang 2013]
- M306A (site-directed mutagenesis, the mutant shows reduced activity compared to the wild-type enzyme); Dickeya chrysanthemi [Fries 2007]
- Q153A (site-directed mutagenesis, the mutant shows reduced activity compared to the wild-type enzyme); Dickeya chrysanthemi [Fries 2007]
- Q177A (site-directed mutagenesis, the mutant shows reduced activity compared to the wild-type enzyme); Dickeya chrysanthemi [Fries 2007]
- R267A (site-directed mutagenesis, inactive mutant); Dickeya chrysanthemi [Fries 2007]
- T272A (site-directed mutagenesis, the mutant shows reduced activity compared to the wild-type enzyme); Dickeya chrysanthemi [Fries 2007]
- V198A (site-directed mutagenesis, the mutant shows reduced activity compared to the wild-type enzyme); Dickeya chrysanthemi [Fries 2007]
- W269A (site-directed mutagenesis, inactive mutant); Dickeya chrysanthemi [Fries 2007]

Subunits:
- analysis of secondary structure of CtPME shows alpha-helices (3.1%), beta-sheets (40.1%) and random coils (56.9%). Three-dimensional enzyme structure analysis and structure comparisons, overview; Acetivibrio thermocellus [Rajulapati 2018]
- model of the three-dimensional structure with conserved parallel beta-sheet coiled into a large, right-handed cylinder based on the structure of the Erwinia chrysantemi enzyme with PDB ID 1QJV, overview; Kali turgidum [Barderas 2007]
- peptide mass fingerprint is performed by MALDI-TOF MS in reflectron mode with small molecule molecular weight range (500-5000 Da); Acetivibrio thermocellus [Rajulapati 2017]
- primary structures of isozymes, structural and processing motifs, three-dimensional structure analysis, overview; Arabidopsis thaliana [Pelloux 2007]
- structural and processing motifs, three-dimensional structure analysis, overview; Oryza sativa, Populus trichocarpa [Pelloux 2007]
- structure analysis of the deglycosylated fungal isozyme Ani-PME2, which, while preserving key active-site residues, has distinctly different loop structures and surface electrostatic potential compared with plant, bacterial, and insect PMEs; Aspergillus niger [Kent 2016]
- the deduced PME-ZJ5A protein structure contains a catalytic domain and a putative N-terminal signal peptide (residues 1-19) of carbohydrate esterase family 8; Aspergillus niger [Zhang 2018]
- the enzyme possesses a parallel beta-helix architecture, three dimensional structure of PME, overview; Dickeya chrysanthemi [Fries 2007]
- three different isoforms with molecular weights of 75000, 83000, and 91000 detected in SDS-PAGE; Cichorium intybus [Thonar 2006]
- three-dimensional structure analysis, overview; Daucus carota [Pelloux 2007]
- x * 27000, native enzyme, SDS-PAGE; Carica papaya [Kotnala 2018]
- x * 32000, SDS-PAGE; Citrus sinensis [L'Enfant 2015]
- x * 33000, SDS-PAGE; Datura inoxia, Datura stramonium, Datura metel [Dixit 2013]
- x * 33000, SDS-PAGE, two different bands detected by SDS-PAGE; Capsicum annuum [Castro 2004]
- x * 33300, mature enzyme, estimated from SDS-PAGE; Arabidopsis thaliana [Guenin 2011]
- x * 33792, calculation from nucleotide sequence; Aspergillus oryzae [Kitamoto 1999]
- x * 34000, SDS-PAGE; Linum usitatissimum, Solanum lycopersicum [Mareck 2012, Kant 2012]
- x * 34341, isoform PME4, MALDI-TOF mass spectrometry; Citrus sinensis [Savary 2010]
- x * 34467, isoform PME2, MALDI-TOF mass spectrometry; Citrus sinensis [Savary 2010]
- x * 34485, isoform PME1, MALDI-TOF mass spectrometry; Citrus sinensis [Savary 2010]
- x * 34500-35000, four isozymes, SDS-PAGE; Solanum lycopersicum [Plaza 2007]
- x * 35000, isoform PME2, SDS-PAGE; Citrus sinensis [Savary 2010]
- x * 35558, recombinant His6-tagged enzyme, MALDI-TOF mass spectrometry; Acetivibrio thermocellus [Rajulapati 2017]
- x * 35900, isoenzyme A, SDS-PAGE; Solanum lycopersicum [Warrilow 1994]
- x * 36200, SDS-PAGE; Citrus sinensis [Versteeg 1979]
- x * 36200, isoform PME3, calculated from amino acid sequence; Phytophthora capsici [Li 2011]
- x * 36900, isoform PME2, calculated from amino acid sequence; Phytophthora capsici [Li 2011]
- x * 37000, SDS-PAGE, two different bands detected by SDS-PAGE; Capsicum annuum [Castro 2004]
- x * 37000, recombinant enzyme, SDS-PAGE; Botrytis cinerea [L'Enfant 2015]
- x * 37000, recombinant enzyme, SDS-PAGE, x * 34800, sequence calculation; Aspergillus niger [Zhang 2018]
- x * 37386, isoform Ole e 11.0101, calculated from amino acid sequence; Olea europaea [Salamanca 2010]
- x * 37500, SDS-PAGE; Aspergillus aculeatus [Vandevenne 2011]
- x * 37700, isoform PME1, calculated from amino acid sequence; Phytophthora capsici [Li 2011]
- x * 37700, isoform PME7, calculated from amino acid sequence; Phytophthora capsici [Li 2011]
- x * 37700, isoform PME9, calculated from amino acid sequence; Phytophthora capsici [Li 2011]
- x * 37800, isoform PME8, calculated from amino acid sequence; Phytophthora capsici [Li 2011]
- x * 37900, isoform PME5, calculated from amino acid sequence; Phytophthora capsici [Li 2011]
- x * 38000, SDS-PAGE; Sitophilus oryzae [Shen 1999]
- x * 38000, SDS-PAGE, protein from host; Ficus pumila var. awkeotsang [Peng 2005]
- x * 38100, calculated from amino acid sequence; Penicillium oxalicum [Tu 2014]
- x * 38100, isoform PME4, calculated from amino acid sequence; Phytophthora capsici [Li 2011]
- x * 38200, isoform PME6, calculated from amino acid sequence; Phytophthora capsici [Li 2011]
- x * 39000-41500, calculated from the deduced amino acid sequence for the mature protein; Nicotiana tabacum [Bosch 2005]
- x * 39647, recombinant enzyme, calculated from amino acid sequence; Olea europaea [Salamanca 2010]
- x * 40000, SDS-PAGE; Nicotiana tabacum, Aspergillus flavus [Bosch 2005, Jiang 2014]
- x * 40000, native enzyme, SDS-PAGE, x * 37214, native glycosylated enzyme, mass spectrometry; Kali turgidum [Barderas 2007]
- x * 40000, recombinant His-tagged enzyme, SDS-PAGE; Arabidopsis thaliana [L'Enfant 2015]
- x * 40000, recombinant enzyme, SDS-PAGE; Olea europaea [Salamanca 2010]
- x * 40300, isoenzyme B, SDS-PAGE; Solanum lycopersicum [Warrilow 1994]
- x * 40800, SDS-PAGE; Citrus sinensis [Cameron 2005]
- x * 41000, SDS-PAGE; Aspergillus aculeatus [Duvetter 2005]
- x * 43000, isoenzyme I, SDS-PAGE; Linum usitatissimum [Gaffe 1992]
- x * 43200, isoenzyme C, SDS-PAGE; Solanum lycopersicum [Warrilow 1994]
- x * 45000, SDS-PAGE; Aspergillus niger [Jiang 2013]
- x * 45000, SDS-PAGE, recombinant protein; Ficus pumila var. awkeotsang [Peng 2005]
- x * 47900, one of two principal glycoisoforms, MALDI-TOF mass spectrometry; Citrus sinensis [Savary 2013]
- x * 50000, SDS-PAGE; Sphenophorus levis [Evangelista 2014]
- x * 50000, about, recombinant His-tagged enzyme, SDS-PAGE; Sphenophorus levis [Habrylo 2018]
- x * 53000, one of two principal glycoisoforms, MALDI-TOF mass spectrometry; Citrus sinensis [Savary 2013]
- x * 55000, SDS-PAGE; Penicillium oxalicum [Tu 2014]
- x * 60300, calculated from the deduced amino acid sequence of the pre-pro-protein; Nicotiana tabacum [Bosch 2005]
- x * 65570, calculated from amino acid sequence; Pisum sativum [Gomez 2013]
- dimer (isoform luPME1: 2 * 56000, SDS-PAGE, isoform luPME3: 2 * 58000, SDS-PAGE); Linum usitatissimum [Al-Qsous 2004]
- monomer; Aspergillus niger, Solanum lycopersicum, Dickeya chrysanthemi, Aspergillus aculeatus, Daucus carota subsp. sativus [Jolie 2010]
- monomer (1 * 32400, gel filtration); Citrus sinensis [Cameron 2003]
- monomer (1 * 37000, SDS-PAGE); Citrus nobilis [Rillo 1992]
- monomer (1 * 37000, SDS-PAGE, native mass by gel filtration); Diospyros kaki [Ciardiello 2004]
- monomer (1 * 38000, gel filtration); Ficus pumila var. awkeotsang [Ding 2002]
- monomer (1 * 40000, isoenzyme PE II, SDS-PAGE); Phytophthora infestans [Foerster 1988, Foerster 1985]
- monomer (1 * 45000-48000, isoenzyme PE I, SDS-PAGE); Phytophthora infestans [Foerster 1988, Foerster 1985]
- monomer (1 * 50000, SDS-PAGE, native mass by gel filtration); Actinidia chinensis [Ciardiello 2004]
- monomer (isoform luPME5, 1 * 34000-40000, SDS-PAGE); Linum usitatissimum [Al-Qsous 2004]

References:
[Foerster 1988] Foerster, H. Pectinesterases from Phytophthora infestans (1988), Methods Enzymol., 161, 355-361.
[Foerster 1985] Foerster, H.; Rasched, I. Purification and characterization of extracellular pectinesterases from Phytophtora infestans (1985), Plant Physiol., 77, 109-112.
[Versteeg 1979] Versteeg, C. Pectinesterases from the orange fruit - their purification, general characteristics and juice cloud destabilizating properties (1979), Agric. Res. Rep. (Versl. Landbouwkd. Onderz.), 892, 1-109.
[Markovic 1974] Markovic, O. Tomato pectin esterase - characterization of one of its multiple forms (1974), Collect. Czech. Chem. Commun., 39, 908-913.
[Gaffe 1992] Gaffe, J.; Morvan, C.; Jauneau, A.; Demarty, M. Partial purification of flax cell wall pectin methylesterase (1992), Phytochemistry, 31, 761-765.
[Warrilow 1994] Warrilow, A.G.S.; Turner, R.J.; Jones, M.G. A novel form of pectinesterase in tomato (1994), Phytochemistry, 35, 863-868.
[Shen 1999] Shen, Z.; Manning, G.; Reese, J.C.; Reeck, G.R. Pectin methylesterase from the rice weevil, Sitophilus oryzae (L.) (Coleoptera: curculionidae): purification and characterization (1999), Insect Biochem. Mol. Biol., 29, 209-214.
[Kitamoto 1999] Kitamoto, N.; Okada, H.; Yoshino, S.; Ohmiya, K.; Tsukagoshi, N. Pectin methylesterase gene (pmeA) from Aspergillus oryzae KBN616: its sequence analysis and overexpression, and characterization of the gene product (1999), Biosci. Biotechnol. Biochem., 63, 120-124.
[Laats 1997] Laats, M.M.; Grosdenis, F.; Recourt, K.; Voragen, A.G.J.; Wichers, H.J. Partial purfication and characterization of pectin methylesterase from green beans (Phaseolus vulgaris L.). (1997), J. Agric. Food Chem., 45, 572-577.
[Cameron 1996] Cameron, R.G.; Grohmann, K. Purification and characterization of a thermally tolerant pectin methylesterase from a commercial Valencia fresh frozen orange juice. (1996), J. Agric. Food Chem., 44, 458-462.
[Lim 1993] Lim, Y.M.; Chung, M.C.M. Isolation and characterization of pectin methylesterase from papaya (1993), Arch. Biochem. Biophys., 307, 15-20.
[Shevchik 1996] Shevchik, V.E.; Condemine, G.; Hugouvieux-Cotte-Pattat, N.; Robert-Baudouy, J. Characterization of pectin methylesterase B, an outer membrane lipoprotein of Erwinia chrysanthemi 3937 (1996), Mol. Microbiol., 19, 455-466.
[Rillo 1992] Rillo, L.; Castaldo, D.; Giovane, A.; Servillo, L.; Balestrieri, G.; Quagliuolo, L. Purification and properties of pectin methylesterase from mandarin orange fruit. (1992), J. Agric. Food Chem., 40, 591-593.
[Ding 2002] Ding, J.L.; Hsu, J.S.; Wang, M.M.; Tzen, J.T. Purification and glycosylation analysis of an acidic pectin methylesterase in jelly fig (Ficus awkeotsang) achenes (2002), J. Agric. Food Chem., 50, 2920-2925.
[Cameron 2003] Cameron, R.G.; Savary, B.J.; Hotchkiss, A.T.; Fishman, M.L.; Chau, H.K.; Baker, R.A.; Grohmann, K. Separation and characterization of a salt-dependent pectin methylesterase from Citrus sinensis var. Valencia fruit tissue (2003), J. Agric. Food Chem., 51, 2070-2075.
[Al-Qsous 2004] Al-Qsous, S.; Carpentier, E.; Klein-Eude, D.; Burel, C.; Mareck, A.; Dauchel, H.; Gomord, V.; Balange, A.P. Identification and isolation of a pectin methylesterase isoform that could be involved in flax cell wall stiffening (2004), Planta, 2004, 369-378.
[Thonar 2006] Thonar, C.; Liners, F.; Van Cutsem, P. Polymorphism and modulation of cell wall esterase enzyme activities in the chicory root during the growing season (2006), J. Exp. Bot., 57, 81-89.
[Duvetter 2005] Duvetter, T.; Van Loey, A.; Smout, C.; Verlent, I.; Nguyen, B.L.; Hendrickx, M. Aspergillus aculeatus pectin methylesterase: study of the inactivation by temperature and pressure and the inhibition by pectin methylesterase inhibitor (2005), Enzyme Microb. Technol., 36, 385-390.
[Castro 2004] Castro, S.M.; Van Loey, A.; Saraiva, J.A.; Smout, C.; Hendrickx, M. Activity and process stability of purified green pepper (Capsicum annuum) pectin methylesterase (2004), J. Agric. Food Chem., 52, 5724-5729.
[Ciardiello 2004] Ciardiello, M.A.; Tamburrini, M.; Tuppo, L.; Carratore, V.; Giovane, A.; Mattei, B.; Camardella, L. Pectin methylesterase from kiwi and kaki fruits: Purification, characterization, and role of pH in the enzyme regulation and interaction with the kiwi proteinaceous inhibitor (2004), J. Agric. Food Chem., 52, 7700-7703.
[Cameron 2005] Cameron, R.G.; Savary, B.J.; Hotchkiss, A.T.; Fishman, M.L. Isolation, characterization, and pectin-modifying properties of a thermally tolerant pectin methylesterase from Citrus sinensis var. Valencia (2005), J. Agric. Food Chem., 53, 2255-2260.
[Peng 2005] Peng, C.C.; Hsiao, E.S.; Ding, J.L.; Tzen, J.T. Functional expression in pichia pastoris of an acidic pectin methylesterase from jelly fig (Ficus awkeotsang) (2005), J. Agric. Food Chem., 53, 5612-5616.
[Bosch 2005] Bosch, M.; Cheung, A.Y.; Hepler, P.K. Pectin methylesterase, a regulator of pollen tube growth (2005), Plant Physiol., 138, 1334-1346.
[Rico 2007] Rico, D.; Martin-Diana, A.B.; Barry-Ryan, C.; Henehan, G.T.; Frias, J.M. Simultaneous modelling of the thermal degradation kinetics of pectin methylesterase in lettuce (Lactuca sativa L.) and carrot (Daucus carota L.) extracts: analysis of seasonal variation and tissue type (2007), Biosci. Biotechnol. Biochem., 71, 2383-2392.
[Barderas 2007] Barderas, R.; Garcia-Selles, J.; Salamanca, G.; Colas, C.; Barber, D.; Rodriguez, R.; Villalba, M. A pectin methylesterase as an allergenic marker for the sensitization to Russian thistle (Salsola kali) pollen (2007), Clin. Exp. Allergy, 37, 1111-1119.
[Fries 2007] Fries, M.; Ihrig, J.; Brocklehurst, K.; Shevchik, V.E.; Pickersgill, R.W. Molecular basis of the activity of the phytopathogen pectin methylesterase (2007), EMBO J., 26, 3879-3887.
[Dorokhov 2006] Dorokhov, Y.L.; Frolova, O.Y.; Skurat, E.V.; Ivanov, P.A.; Gasanova, T.V.; Sheveleva, A.A.; Ravin, N.V.; Maekinen, K.M.; Klimyuk, V.I.; Skryabin, K.G.; Gleba, Y.Y.; Atabekov, J.G. A novel function for a ubiquitous plant enzyme pectin methylesterase: the enhancer of RNA silencing (2006), FEBS Lett., 580, 3872-3878.
[Plaza 2007] Plaza, L.; Duvetter, T.; Monfort, S.; Clynen, E.; Schoofs, L.; Van Loey, A.M.; Hendrickx, M.E. Purification and thermal and high-pressure inactivation of pectinmethylesterase isoenzymes from tomatoes (Lycopersicon esculentum): a novel pressure labile isoenzyme (2007), J. Agric. Food Chem., 55, 9259-9265.
[Phan 2007] Phan, T.D.; Bo, W.; West, G.; Lycett, G.W.; Tucker, G.A. Silencing of the major salt-dependent isoform of pectinesterase in tomato alters fruit softening (2007), Plant Physiol., 144, 1960-1967.
[Siedlecka 2008] Siedlecka, A.; Wiklund, S.; Peronne, M.A.; Micheli, F.; Lesniewska, J.; Sethson, I.; Edlund, U.; Richard, L.; Sundberg, B.; Mellerowicz, E.J. Pectin methyl esterase inhibits intrusive and symplastic cell growth in developing wood cells of Populus (2008), Plant Physiol., 146, 554-565.
[Pelloux 2007] Pelloux, J.; Rusterucci, C.; Mellerowicz, E.J. New insights into pectin methylesterase structure and function (2007), Trends Plant Sci., 12, 267-277.
[De-la-Pena 2008] De-la-Pena, C.; Badri, D.V.; Vivanco, J.M. Novel role for pectin methylesterase in Arabidopsis: A new function showing ribosome-inactivating protein (RIP) activity (2008), Biochim. Biophys. Acta, 1780, 773-783.
[Ciardiello 2008] Ciardiello, M.A.; DAvino, R.; Amoresano, A.; Tuppo, L.; Carpentieri, A.; Carratore, V.; Tamburrini, M.; Giovane, A.; Pucci, P.; Camardella, L. The peculiar structural features of kiwi fruit pectin methylesterase: amino acid sequence, oligosaccharides structure, and modeling of the interaction with its natural proteinaceous inhibitor (2008), Proteins Struct. Funct. Bioinform., 71, 195-206.
[Jolie 2010] Jolie, R.P.; Duvetter, T.; Van Loey, A.M.; Hendrickx, M.E. Pectin methylesterase and its proteinaceous inhibitor: a review (2010), Carbohydr. Res., 345, 2583-2595.
[Salamanca 2010] Salamanca, G.; Rodriguez, R.; Quiralte, J.; Moreno, C.; Pascual, C.Y.; Barber, D.; Villalba, M. Pectin methylesterases of pollen tissue, a major allergen in olive tree (2010), FEBS J., 277, 2729-2739.
[Savary 2010] Savary, B.; Vasu, P.; Nunez, A.; Cameron, R. Identification of thermolabile pectin methylesterases from sweet orange fruit by peptide mass fingerprinting (2010), J. Agric. Food Chem., 58, 12462-12468.
[Li 2011] Li, P.; Feng, B.; Wang, H.; Tooley, P.W.; Zhang, X. Isolation of nine Phytophthora capsici pectin methylesterase genes which are differentially expressed in various plant species (2011), J. Basic Microbiol., 51, 61-70.
[Wu 2010] Wu, H.C.; Hsu, S.F.; Luo, D.L.; Chen, S.J.; Huang, W.D.; Lur, H.S.; Jinn, T.L. Recovery of heat shock-triggered released apoplastic Ca2+ accompanied by pectin methylesterase activity is required for thermotolerance in soybean seedlings (2010), J. Exp. Bot., 61, 2843-2852.
[Ross 2011] Ross, H.A.; Wright, K.M.; McDougall, G.J.; Roberts, A.G.; Chapman, S.N.; Morris, W.L.; Hancock, R.D.; Stewart, D.; Tucker, G.A.; James, E.K.; Taylor, M.A. Potato tuber pectin structure is influenced by pectin methyl esterase activity and impacts on cooked potato texture (2011), J. Exp. Bot., 62, 371-381.
[Guenin 2011] Guenin, S.; Mareck, A.; Rayon, C.; Lamour, R.; Assoumou Ndong, Y.; Domon, J.M.; Senechal, F.; Fournet, F.; Jamet, E.; Canut, H.; Percoco, G.; Mouille, G.; Rolland, A.; Rusterucci, C.; Guerineau, F.; Van Wuytswinkel, O.; Gillet, F.; Driouich, A.; Lerouge, P.; Gutierrez, L.; Pelloux, J. Identification of pectin methylesterase 3 as a basic pectin methylesterase isoform involved in adventitious rooting in Arabidopsis thaliana (2011), New Phytol., 192, 114-126.
[Evangelista 2014] Evangelista, D.E.; Schutzer de Godoy, A.; Fonseca Pereira de Paula, F.; Henrique-Silva, F.; Polikarpov, I. Expression, purification, crystallization and preliminary X-ray diffraction analysis of the pectin methylesterase from the sugar cane weevil Sphenophorus levis (2014), Acta Crystallogr. Sect. F, 70, 331-334.
[Spelbrink 2014] Spelbrink, R.E.; Giuseppin, M.L. Large-scale single step partial purification of potato pectin methylesterase that enables the use in major food applications (2014), Appl. Biochem. Biotechnol., 174, 1998-2006.
[Tu 2014] Tu, T.; Bai, Y.; Luo, H.; Ma, R.; Wang, Y.; Shi, P.; Yang, P.; Meng, K.; Yao, B. A novel bifunctional pectinase from Penicillium oxalicum SX6 with separate pectin methylesterase and polygalacturonase catalytic domains (2014), Appl. Microbiol. Biotechnol., 98, 5019-5028.
[Jiang 2014] Jiang, X.; Jia, Q.; Chen, L.; Chen, Q.; Yang, Q. Recombinant expression and inhibition mechanism analysis of pectin methylesterase from Aspergillus flavus (2014), FEMS Microbiol. Lett., 355, 12-19.
[Vandevenne 2011] Vandevenne, E.; Van Buggenhout, S.; Peeters, M.; Compernolle, G.; Declerck, P.; Hendrickx, M.; Van Loey, A.; Gils, A. Development of an immunological toolbox to detect endogenous and exogenous pectin methylesterase in plant-based food products (2011), Food Res. Int., 44, 931-939.
[Savary 2013] Savary, B.J.; Vasu, P.; Cameron, R.G.; McCollum, T.G.; Nunez, A. Structural characterization of the thermally tolerant pectin methylesterase purified from Citrus sinensis fruit and its gene sequence (2013), J. Agric. Food Chem., 61, 12711-12719.
[Jiang 2013] Jiang, X.; Chen, P.; Yin, M.; Yang, Q. Constitutive expression, purification and characterisation of pectin methylesterase from Aspergillus niger in Pichia pastoris for potential application in the fruit juice industry (2013), J. Sci. Food Agric., 93, 375-381.
[Hongo 2012] Hongo, S.; Sato, K.; Yokoyama, R.; Nishitani, K. Demethylesterification of the primary wall by pectin methylesterase35 provides mechanical support to the Arabidopsis stem (2012), Plant Cell, 24, 2624-2634.
[Gomez 2013] Gomez, M.D.; Renau-Morata, B.; Roque, E.; Polaina, J.; Beltran, J.P.; Canas, L.A. PsPMEP, a pollen-specific pectin methylesterase of pea (Pisum sativum L.) (2013), Plant Reprod., 26, 245-254.
[Mareck 2012] Mareck, A.; Lamour, R.; Schaumann, A.; Chan, P.; Driouich, A.; Pelloux, J.; Lerouge, P. Analysis of LuPME3, a pectin methylesterase from Linum usitatissimum, revealed a variability in PME proteolytic maturation (2012), Plant Signal. Behav., 7, 59-61.
[Dixit 2013] Dixit, S.; Upadhyay, S.K.; Singh, H.; Pandey, B.; Chandrashekar, K.; Verma, P.C. Pectin methylesterase of Datura species, purification, and characterization from Datura stramonium and its application (2013), Plant Signal. Behav., 8, e25681.
[Kant 2012] Kant, S.; Gupta, R. Purification of pectin methylesterase from Lycopersicon esculentum and its application (2012), Protein Pept. Lett., 19, 1205-1211.
[Rajulapati 2018] Rajulapati, V.; Sharma, K.; Dhillon, A.; Goyal, A. SAXS and homology modelling based structure characterization of pectin methylesterase a family 8 carbohydrate esterase from Clostridium thermocellum ATCC 27405 (2018), Arch. Biochem. Biophys., 641, 39-49 .
[Yan 2018] Yan, J.; He, H.; Fang, L.; Zhang, A. Pectin methylesterase31 positively regulates salt stress tolerance in Arabidopsis (2018), Biochem. Biophys. Res. Commun., 496, 497-501 .
[Habrylo 2018] Habrylo, O.; Evangelista, D.E.; Castilho, P.V.; Pelloux, J.; Henrique-Silva, F. The pectinases from Sphenophorus levis Potential for biotechnological applications (2018), Int. J. Biol. Macromol., 112, 499-508 .
[L'Enfant 2015] L'Enfant, M.; Domon, J.M.; Rayon, C.; Desnos, T.; Ralet, M.C.; Bonnin, E.; Pelloux, J.; Pau-Roblot, C. Substrate specificity of plant and fungi pectin methylesterases identification of novel inhibitors of PMEs (2015), Int. J. Biol. Macromol., 81, 681-691 .
[Kent 2016] Kent, L.M.; Loo, T.S.; Melton, L.D.; Mercadante, D.; Williams, M.A.; Jameson, G.B. Structure and properties of a non-processive, salt-requiring, and acidophilic pectin methylesterase from Aspergillus niger provide insights into the key determinants of processivity control (2016), J. Biol. Chem., 291, 1289-1306 .
[Senechal 2017] Senechal, F.; Habrylo, O.; Hocq, L.; Domon, J.M.; Marcelo, P.; Lefebvre, V.; Pelloux, J.; Mercadante, D. Structural and dynamical characterization of the pH-dependence of the pectin methylesterase-pectin methylesterase inhibitor complex (2017), J. Biol. Chem., 292, 21538-21547 .
[Zhang 2018] Zhang, Z.; Dong, J.; Zhang, D.; Wang, J.; Qin, X.; Liu, B.; Xu, X.; Zhang, W.; Zhang, Y. Expression and characterization of a pectin methylesterase from Aspergillus niger ZJ5 and its application in fruit processing (2018), J. Biosci. Bioeng., 126, 690-696 .
[Kotnala 2018] Kotnala, B.; N, S.M.; Vasu, P. Purification and characterization of a salt-dependent pectin methylesterase from Carica papaya fruit mesocarp-exocarp tissue (2018), J. Food Sci., 83, 2062-2070 .
[Jeong 2015] Jeong, H.Y.; Nguyen, H.P.; Lee, C. Genome-wide identification and expression analysis of rice pectin methylesterases implication of functional roles of pectin modification in rice physiology (2015), J. Plant Physiol., 183, 23-29 .
[Rajulapati 2017] Rajulapati, V.; Goyal, A. Molecular cloning, expression and characterization of pectin methylesterase (CtPME) from Clostridium thermocellum (2017), Mol. Biotechnol., 59, 128-140 .
[Tan 2018] Tan, C.; Liu, Z.; Huang, S.; Li, C.; Ren, J.; Tang, X.; Liu, W.; Peng, S.; Feng, H. Pectin methylesterase inhibitor (PMEI) family can be related to male sterility in Chinese cabbage (Brassica rapa ssp. pekinensis) (2018), Mol. Genet. Genomics, 293, 343-357 .
[Levesque-Tremblay 2015] Levesque-Tremblay, G.; Mueller, K.; Mansfield, S.D.; Haughn, G.W. Highly methyl esterified seeds is a pectin methyl esterase involved in embryo development (2015), Plant Physiol., 167, 725-737 .
[Jeong 2018] Jeong, H.Y.; Nguyen, H.P.; Eom, S.H.; Lee, C. Integrative analysis of pectin methylesterase (PME) and PME inhibitors in tomato (Solanum lycopersicum) identification, tissue-specific expression, and biochemical characterization (2018), Plant Physiol. Biochem., 132, 557-565 .
[Tayi 2016] Tayi, L.; Maku, R.V.; Patel, H.K.; Sonti, R.V. Identification of pectin degrading enzymes secreted by Xanthomonas oryzae pv. oryzae and determination of their role in virulence on rice (2016), PLoS ONE, 11, e0166396 .